Relations of Homo sapiens S100A7 in Comparative Toxicogenomics Database, through Pathway Commons
This database curates links between chemicals and genes. Its gene-to-gene pairs are inferred by rule, often only because both genes are linked to the same chemical, so the cited papers may not show a direct effect.

S100A7 catalyses a step that precedes the step catalysed by IL1B [PMID 18194266].
S100A7 changes the state of ATP5PF [PMID 15949477, 18194266]; BCL2 [PMID 17136320, 18194266]; BID [PMID 18194266, 19464277, 23660334]; CASP3 [PMID 18194266, 19464277, 23660334, 26884717]; IL2 [PMID 18194266, 22429591]; MMP2 [PMID 11929863, 17561096, 18194266]; PARP1 [PMID 18194266, 24100277]; PRNP [PMID 18194266, 19697239]; PTK2 [PMID 16124896, 17888894, 18194266, 19464277, 22440610, 22710416 and 2 more]; TP53 [PMID 17136320, 18194266, 22886373].
S100A7 controls consumption of ethanol [PMID 18194266].
S100A7 controls production of reactive oxygen species [PMID 18194266].
S100A7 has its expression controlled by OSM.
S100A7 has its state changed by ABCG2 [PMID 23896426, 37660740]; CA1 [PMID 23720494, 23896426]; EGF [PMID 1502195, 23896426]; ESR1 [PMID 23896426, 31689473]; GCLC [PMID 23896426]; HSPA1B [PMID 16513158, 23896426]; IFNA1 [PMID 16005709, 23896426]; IFNA13 [PMID 16005709, 23896426]; IFNG [PMID 19306086, 23896426]; IL1A [PMID 1502195, 9278552, 23896426]; IL1B [PMID 1502195, 23896426]; IL6 [PMID 16513158, 20471814, 21333594, 23896426]; LEP [PMID 10965932, 23896426]; MCOLN1 [PMID 20864526, 23896426]; MIR182 [PMID 22045813, 23896426]; MIR183 [PMID 22045813, 23896426]; MIR96 [PMID 22045813, 23896426]; MT1A [PMID 22995156, 23896426]; MT2A [PMID 20303360, 21328412, 23896426]; NBDY [PMID 23720494, 23896426]; NGB [PMID 19154338, 23896426]; PPCDC [PMID 23720494, 23896426]; PSEN1 [PMID 21239495, 23896426]; SLC11A2 [PMID 12388109, 19306086, 22562489, 23896426, 28904291]; SLC30A1 [PMID 18615482, 23896426].
S100A7 has its state changed by SLC30A2 [PMID 17065149, 17126599, 17349999, 19494234, 19496757, 23896426]; SLC30A3 [PMID 17349999, 23896426]; SLC30A5 [PMID 17234632, 23896426]; SLC30A8 [PMID 16984975, 23896426]; SLC39A1 [PMID 11301334, 12888280, 14525987, 15322118, 17126599, 23896426 and 1 more]; SLC39A14 [PMID 23896426, 28904291]; SLC39A4 [PMID 12801924, 14709598, 15322118, 17126599, 17202136, 23896426]; SLC39A6 [PMID 12839489, 17126599, 18272141, 23896426]; SLC39A8 [PMID 18390834, 22345571, 23896426, 26102734, 34822840]; SLC47A1 [PMID 23896426, 27871888]; SLC47A2 [PMID 23896426, 27871888]; TNF [PMID 7532385, 16513158, 19306086, 22345571, 23896426]; TRPM7 [PMID 23896426, 30770447, 32080757]; TRPV5 [PMID 23896426, 23968883]; TRPV6 [PMID 21146870, 23896426, 23968883].
S100A7 is affected by 17beta-estradiol [PMID 19619570]; 2,3,7,8-tetrachlorodibenzodioxine [PMID 11007951, 19619570, 21835898, 23152189]; 9-cis-retinoic acid [PMID 15982314]; Arsenic [PMID 32525701]; CGP 52608 [PMID 28238834]; Lactic Acid [PMID 30851411]; Resveratrol [PMID 23557933]; Zinc deficiency; all-trans-4-oxoretinoic acid [PMID 15982314]; all-trans-retinoic acid [PMID 15982314, 16249480, 25240866]; aripiprazole [PMID 31476115]; benzo[a]pyrene [PMID 27901495]; beta-naphthoflavone [PMID 32151702]; cadmium atom; calcitriol [PMID 26485663]; cycloheximide [PMID 11007951]; diazinon [PMID 22964155]; dipotassium bis[mu-tartrato(4-)]diantimonate(2-) trihydrate [PMID 28713220]; fragrance [PMID 24768652]; hydroquinone [PMID 31256213]; isotretinoin [PMID 15982314]; nickel atom [PMID 24768652, 25583101]; ozone [PMID 31476115]; ribonucleotide; silicon dioxide [PMID 23806026].
S100A7 is affected by sodium arsenite [PMID 28713220, 34032870]; sodium dodecyl sulfate [PMID 25240866]; tofacitinib [PMID 25252914].
S100A7 is in a complex with RORA.